Curated chemical-gene interactions, Comparative Toxicogenomics Database
Organism: Mus musculus

Interactions in context:
- LEPR affects the abundance of the compound (PMID 20567778)

Effects on cell and tissue processes:
- [Chlorpyrifos affects short-chain fatty acid metabolic process] which results in increased abundance of the compound, in Brain (PMID 31622728)

Compound: isocaproic acid (MeSH C034527)
